Phenylalanine-specific permease (pheP, b0576, UniProt P24207)

Organism: Escherichia coli K-12 MG1655
Location: Cell inner membrane; Multi-pass membrane protein
General function: Involved in transport
Specific function: Permease that is involved in the transport across the cytoplasmic membrane of phenylalanine

Metabolites:
D-Phenylalanine; Hydrogen ion; L-Phenylalanine; L-Tyrosine

Gene Ontology:
Component: cell part; integral to membrane; intrinsic to membrane; membrane; membrane part
Function: active transmembrane transporter activity; amine transmembrane transporter activity; amino acid transmembrane transporter activity; transmembrane transporter activity; transporter activity
Process: amine transport; amino acid transport; establishment of localization; transmembrane transport; transport

References:
PMID 9278503, PMID 15919996, PMID 16738553, PMID 8905232, PMID 8626334, PMID 1711024